hydrazine
Homo sapiens, Comparative Toxicogenomics Database, MeSH C029424

Hydrazine results in increased expression of mRNA:
- ALAS1 (PMID 30517741)

Hydrazine results in increased expression of protein:
- ALAS1 (PMID 30517741)

Hydrazine analog binds to protein:
- DPP4 (PMID 24687332)

Interactions in context:
- [hydrazine co-treated with NADP] results in decreased activity of CYP2E1 protein (PMID 39047805)
- GSTM1 gene mutant form results in increased abundance of hydrazine (PMID 18544910)
- MPO protein results in increased oxidation of hydrazine (PMID 26867495)
- [MPO protein results in increased oxidation of hydrazine] which results in increased chemical synthesis of Superoxides (PMID 26867495)
- [NAT2 gene polymorphism results in decreased metabolism of Isoniazid] which results in increased abundance of hydrazine (PMID 18544910)
- XIAP protein results in increased susceptibility to hydrazine (PMID 10815900)

Effects on cell and tissue processes:
- Buthionine Sulfoximine promotes the reaction [hydrazine results in increased cell death], in Liver, Cell Line, Tumor (PMID 19589659)
- hydrazine results in increased cell death, in Liver, Cell Line, Tumor (PMID 19589659)
- [Isoniazid results in increased abundance of hydrazine] which affects regulation of heme biosynthetic process, in Hepatocytes (PMID 30517741)
